SynGO synapse annotation of Arrb2
Organism: Mus musculus
Type: Gene Ontology causal activity model
Rationale: Fig.1: "β-arrestin2 is required for PP-LFS potentiation of mfEPSCs." - "These data demonstrate that PP-LFS, mGluR1-mediated plasticity of mossy fibre-CA3 synapses is dependent specifically on βarr2." Fig.5: "Deficits in CA1 mGluR-LTD in β-arrestin2-/- neurons." - "In contrast, LTD was absent in recordings from βarr2-/- mice (94±10% compared with baseline, n=17, P=0.03, Fig. 5b,c,f). PP-LFS induced equivalent levels of LTD in βarr1+/+ and βarr1-/- mice (78±8% compared with baseline in βarr1+/+, n=17; 70±8% in βarr1-/-, n=12, P=0.39, Fig. 5d-f). Baseline paired pulse facilitation was not different when comparing βarr2-/- and βarr1-/- mice with wild-type littermate groups (1.45±0.05 for βarr2+/+, n=24; 1.38±0.07 for βarr2-/-, n=17, P=0.46; 1.47±0.05 for βarr1+/+, n=17; 1.56±0.11 for βarr1-/-, n=12, P=0.56, Fig. 5g). These results indicate that mGluR-dependent depression of synaptic transmission in CA1 pyramidal neurons is also dependent on βarr2." Fig.6: "mGluR5 is necessary for LTD induced by synaptic stimulation" - "mGluR5 antagonism by MTEP prevented induction of LTD and resulted in equal recovery of EPSC amplitudes measured 25-30 min post-train in βarr2+/+ and βarr2-/- mice (86±4% in wild type, n=14; 96±5% in knockout, n=19; P=0.27, Fig. 6a,b,g)." - "Expression of mGluR5 in total and membrane-enriched fractions also is not grossly affected in βarr2 knockout animals (Supplementary Fig. 4), and thus it is unlikely that the deficit in PP-LFS LTD in βarr2-/- mice can be attributed to loss of surface-expressed mGluR5." Note: beta-arrestins are known regulators of G-protein coupled receptors.. Experimental description: - All experiments were performed in mice.

Annotated activities:
1. activity of Arrb2 [knockout, patch-clamp recording: PMID 27886171]
   part of: modulation of chemical synaptic transmission (occurs in glutamatergic synapse (part of hippocampal formation)) [PMID 27886171]

Gene products: Arrb2